DTTP biosynthesis in Dechloromonas aromatica (strain RCB)

Class: Pyrimidine metabolism

Member: Thymidylate synthase, gene thyA (Daro_0593), UniProt Q47II1, EC 2.1.1.45
  dUMP + (6R)-5,10-methylene-5,6,7,8-tetrahydrofolate = 7,8-dihydrofolate + dTMP [RHEA:12104]
  Location: Cytoplasm
  Evidence for the pathway: by sequence model
